Transcription factor: POU3F1 (POU class 3 homeobox 1)
Species: Homo sapiens
Database: OmniPath curated transcription factor targets

Targets, with the resources that list them (1):
- GNRH1 (gonadotropin releasing hormone 1): CollecTRI, DoRothEA, GEREDB, JASPAR, RegNetwork, TRED, TRRUST; PMID 9032292
